Pathway: fatty acid biosynthesis
Organism: Nitrobacter winogradskyi (strain ATCC 25391 / DSM 10237 / CIP 104748 / NCIMB 11846 / Nb-255)

Class: Lipid metabolism

Member: Acyl carrier protein, gene acpP (Nwi_1687), UniProt Q3SRZ3
  Location: Cytoplasm
  Function: Carrier of the growing fatty acid chain in fatty acid biosynthesis.
  Evidence for the pathway: by sequence model
Member: 3-hydroxydecanoyl-[acyl-carrier-protein] dehydratase, gene fabA (Nwi_0034), UniProt Q3SWN9, EC 4.2.1.59, 5.3.3.14
  a (3R)-hydroxyacyl-[ACP] = a (2E)-enoyl-[ACP] + H2O [RHEA:13097]
  (3R)-hydroxydecanoyl-[ACP] = (2E)-decenoyl-[ACP] + H2O [RHEA:41860]
  (2E)-decenoyl-[ACP] = (3Z)-decenoyl-[ACP] [RHEA:23568]
  Location: Cytoplasm
  Function: Necessary for the introduction of cis unsaturation into fatty acids. Catalyzes the dehydration of (3R)-3-hydroxydecanoyl-ACP to E-(2)-decenoyl-ACP and then its isomerization to Z-(3)-decenoyl-ACP. Can catalyze the dehydratase reaction for beta-hydroxyacyl-ACPs with saturated chain lengths up to 16:0, being most active on intermediate chain length.
  Evidence for the pathway: by sequence model
